Possible Homo sapiens genes, matched automatically to the figure's text: SCO2, HK2, G6PD

Caption: Metabolic enzymes targeted by p53. p53 regulates basal expression of AIF and SCO2 and facilitates oxidative phosphorylation. The expression of GLUT1, GLUT4, and HK2 is negatively regulated by p53, whereas TIGAR expression is induced by p53. The net result of p53-mediated regulation of these glycolytic enzymes is the suppression of glycolysis. In addition, p53 directly binds and inhibits G6PD activity and downregulates the pentose phosphate pathway.
Paper: Metabolic Regulation of Apoptosis in Cancer. K. Matsuura, et al. Int Rev Cell Mol Biol. ;327:43-87. PMC5819894, F11
Pathway figure: Metabolic enzymes targeted by p53
